Zn2+/Cd2+-exporting ATPase
KEGG ortholog K01534
Symbol: zntA
EC: 7.2.2.12, 7.2.2.21

## Functional classification
KEGG Orthology (KO) > Not Included in Pathway or Brite > Unclassified: metabolism > Enzymes with EC numbers
Enzymes > 7. Translocases > 7.2  Catalysing the translocation of inorganic cations > 7.2.2  Linked to the hydrolysis of a nucleoside triphosphate > 7.2.2.12  P-type Zn2+ transporter
Enzymes > 7. Translocases > 7.2  Catalysing the translocation of inorganic cations > 7.2.2  Linked to the hydrolysis of a nucleoside triphosphate > 7.2.2.21  Cd2+-exporting ATPase

## Genes in model organisms
Arabidopsis thaliana (thale cress): HMA4, HMA2, HMA3, HMA1
Escherichia coli K-12 MG1655: zntA
Bacillus subtilis subsp. subtilis 168: zosA, copB
Oryza sativa japonica (Japanese rice): 4341902, HMA2, 4342783
Pseudomonas aeruginosa PAO1: PA3690
Synechocystis sp. PCC 6803: cation-transporting ATPase, slr0798

## Cross-references
COG: COG2217
GO: 0016463 0008551
TC: 3.A.3.6

## References
Seigneurin-Berny D et al. HMA1, a new Cu-ATPase of the chloroplast envelope, is essential for growth under adverse light conditions. J Biol Chem 281:2882-92 (2006) doi:10.1074/jbc.M508333200
Rensing C et al. The zntA gene of Escherichia coli encodes a Zn(II)-translocating P-type ATPase. Proc Natl Acad Sci U S A 94:14326-31 (1997) PMID:9405611
Thelwell C et al. An SmtB-like repressor from Synechocystis PCC 6803 regulates a zinc exporter. Proc Natl Acad Sci U S A 95:10728-33 (1998) PMID:9724772 [Synechocystis]
